# PAX6 (paired box 6)

Organism: Homo sapiens
Source: CollecTRI
Content: signed transcription factor to target gene interactions collected from curated and text-mined resources

Activated targets (49):
- ALDH3A1 (aldehyde dehydrogenase 3 family member A1): ExTRI, GEREDB, NTNU curated, Pavlidis2021; PMID 18436815, 27818314
- ANGPTL7 (angiopoietin like 7): Pavlidis2021; PMID 27818314
- ATOH7 (atonal bHLH transcription factor 7): ExTRI, Pavlidis2021; PMID 17900924, 19208436
- BCL9 (BCL9 transcription coactivator): Pavlidis2021; PMID 25184676
- BCL9L (BCL9 like): Pavlidis2021; PMID 25184676
- CDH4 (cadherin 4): GEREDB; PMID 11718832
- CDKN1A (cyclin dependent kinase inhibitor 1A): Pavlidis2021; PMID 17157287
- CDKN1B (cyclin dependent kinase inhibitor 1B): ExTRI, Pavlidis2021; PMID 17157287, 20053773
- CDKN1C (cyclin dependent kinase inhibitor 1C): Pavlidis2021; PMID 17157287
- CDKN2A (cyclin dependent kinase inhibitor 2A): ExTRI, Pavlidis2021; PMID 11584062, 17157287, 20053773
- CDKN2D (cyclin dependent kinase inhibitor 2D): Pavlidis2021; PMID 17157287
- CLU (clusterin): Pavlidis2021; PMID 27818314
- CRYAA (crystallin alpha A): ExTRI, GEREDB, Pavlidis2021; PMID 15161860, 15558475, 16023139, 16675956, 21092858, 7753864
- CRYAB (crystallin alpha B): ExTRI, GEREDB, NTNU curated, Pavlidis2021; PMID 15020706, 15522290, 8798491, 9651402
- CTNND2 (catenin delta 2): ExTRI, SIGNOR; PMID 16973151
- DMRTA1 (DMRT like family A1): Pavlidis2021; PMID 26138486
- EOMES (eomesodermin): GEREDB; PMID 19521500
- FABP7 (fatty acid binding protein 7): ExTRI, TRRUST; PMID 16237179, 22583899
- FMNL2 (formin like 2): Pavlidis2021; PMID 29090051
- GCG (glucagon): ExTRI, NTNU curated, SIGNOR, TRRUST; PMID 10094478, 10319322, 10506141, 10862760, 10938089, 11457839, 11707457, 11773447, 11845228, 12783165, 14765989, 15590659 and 12 more
- GIP (gastric inhibitory polypeptide): ExTRI, Pavlidis2021; PMID 18593849
- GIPR (gastric inhibitory polypeptide receptor): ExTRI, NTNU curated; PMID 22778220
- HOXD4 (homeobox D4): Pavlidis2021; PMID 17010333
- IRX3 (iroquois homeobox 3): GEREDB; PMID 11880342
- ITGA4 (integrin subunit alpha 4): Pavlidis2021; PMID 15161828
- KRT12 (keratin 12): ExTRI, GEREDB, Pavlidis2021, TRRUST; PMID 10079137, 27818314, 9856765
- KRT3 (keratin 3): Pavlidis2021; PMID 27818314
- MAF (MAF bZIP transcription factor): ExTRI, GEREDB, Pavlidis2021; PMID 11222774, 14521912, 19223471, 21998302
- MAFA (MAF bZIP transcription factor A): Pavlidis2021; PMID 20584984
- MET (MET proto-oncogene, receptor tyrosine kinase): ExTRI, Pavlidis2021, TRRUST; PMID 19651775
- MITF (melanocyte inducing transcription factor): ExTRI, GOA; PMID 12756174, 17116288
- MMP9 (matrix metallopeptidase 9): ExTRI, Pavlidis2021; PMID 10885745, 14673159
- NEUROG2 (neurogenin 2): ExTRI, GEREDB, Pavlidis2021; PMID 12783797, 16237179, 26138486
- ODF2 (outer dense fiber of sperm tails 2): Pavlidis2021; PMID 25352170
- PAX6 (paired box 6): ExTRI, NTNU curated, Pavlidis2021, SIGNOR, TFactS; PMID 11069920, 11574690, 12072567, 12167158, 12710953, 12962539, 14707122, 15096508, 15659382, 16237179, 16725027, 17122106 and 8 more
- PCSK1 (proprotein convertase subtilisin/kexin type 1): ExTRI, GEREDB, Pavlidis2021, SIGNOR, TRRUST; PMID 19034419, 23056534, 24047795
- PROX1 (prospero homeobox 1): GEREDB, Pavlidis2021, TRRUST; PMID 11554737, 12128206, 26138486
- RLBP1 (retinaldehyde binding protein 1): ExTRI, Pavlidis2021; PMID 21996446
- SIX3 (SIX homeobox 3): ExTRI, Pavlidis2021, TRRUST; PMID 11554737, 12072567
- SIX6 (SIX homeobox 6): GEREDB; PMID 10781940, 19146846
- SLC1A2 (solute carrier family 1 member 2): Pavlidis2021; PMID 26485579
- SOST (sclerostin): ExTRI, Pavlidis2021; PMID 23529217
- SOX2 (SRY-box transcription factor 2): ExTRI, NTNU curated, Pavlidis2021, TFactS; PMID 16118513, 18287938
- SPAG5 (sperm associated antigen 5): Pavlidis2021; PMID 19132093
- TCF7L2 (transcription factor 7 like 2): Pavlidis2021; PMID 9784592
- TFEC (transcription factor EC): Pavlidis2021; PMID 22792072
- TGFB2 (transforming growth factor beta 2): CytReg, Pavlidis2021; PMID 19132093, 27771509
- TKT (transketolase): Pavlidis2021; PMID 27818314
- TRIM11 (tripartite motif containing 11): ExTRI, GEREDB; PMID 18628401

Repressed targets (20):
- ASCL1 (achaete-scute family bHLH transcription factor 1): Pavlidis2021; PMID 26138486
- CDK6 (cyclin dependent kinase 6): ExTRI, Pavlidis2021; PMID 23622063
- DKK3 (dickkopf Wnt signaling pathway inhibitor 3): ExTRI, Pavlidis2021; PMID 22384097, 22792072, 25029272
- EMX2 (empty spiracles homeobox 2): Pavlidis2021; PMID 26138486
- EPHB1 (EPH receptor B1): Pavlidis2021; PMID 26138486
- FEZF2 (FEZ family zinc finger 2): Pavlidis2021; PMID 26138486
- FGF19 (fibroblast growth factor 19): Pavlidis2021; PMID 22792072
- FLG (filaggrin): Pavlidis2021; PMID 27818314
- GSX2 (GS homeobox 2): Pavlidis2021; PMID 26138486
- INS (insulin): ExTRI, GEREDB, NTNU curated, Pavlidis2021; PMID 10891400, 11845228, 12426319, 15047618, 15180990, 18199433, 20943817, 21983268, 22403172, 22426149, 22764048, 22974359 and 2 more
- IVL (involucrin): Pavlidis2021; PMID 27818314
- KRT1 (keratin 1): Pavlidis2021; PMID 27818314
- KRT10 (keratin 10): Pavlidis2021; PMID 27818314
- MAB21L2 (mab-21 like 2): Pavlidis2021; PMID 19132093
- OLIG2 (oligodendrocyte transcription factor 2): ExTRI, Pavlidis2021; PMID 21698109
- PAX2 (paired box 2): ExTRI, GEREDB, NTNU curated, Pavlidis2021; PMID 10804178, 11003833, 12721955
- PDHX (pyruvate dehydrogenase complex component X): TRRUST; PMID 12783165
- TRPM3 (transient receptor potential cation channel subfamily M member 3): ExTRI, Pavlidis2021; PMID 23342162, 24623969
- VCAN (versican): Pavlidis2021; PMID 19132093
- VEGFA (vascular endothelial growth factor A): ExTRI, GEREDB; PMID 19618119, 23970099

Targets with no sign in the literature, counted as activated by default (98):
- ABCC8 (ATP binding cassette subfamily C member 8): ExTRI; PMID 22778220
- AKT1 (AKT serine/threonine kinase 1): ExTRI; PMID 15590659
- AR (androgen receptor): ExTRI; PMID 21935435
- ARAP1 (ArfGAP with RhoGAP domain, ankyrin repeat and PH domain 1): ExTRI; PMID 24439111
- ATOH1 (atonal bHLH transcription factor 1): ExTRI, NTNU curated; PMID 17900924
- BTC (betacellulin): ExTRI; PMID 15979049
- CD40 (CD40 molecule): ExTRI; PMID 23990468
- CDH2 (cadherin 2): ExTRI, GEREDB; PMID 19666824, 20556827
- CDKN2B (cyclin dependent kinase inhibitor 2B): ExTRI; PMID 11584062
- CNBP (CCHC-type zinc finger nucleic acid binding protein): GEREDB; PMID 19830785
- CNTN2 (contactin 2): ExTRI; PMID 12534968
- CRYBB1 (crystallin beta B1): ExTRI; PMID 14707122, 9710641
- CRYZ (crystallin zeta): ExTRI; PMID 7753863
- CTCF (CCCTC-binding factor): ExTRI; PMID 17122106
- CTNND1 (catenin delta 1): GEREDB; PMID 16973151, 20074565
- CYP1B1 (cytochrome P450 family 1 subfamily B member 1): ExTRI; PMID 23376040
- CYP26B1 (cytochrome P450 family 26 subfamily B member 1): ExTRI; PMID 20082710
- DICER1 (dicer 1, ribonuclease III): ExTRI; PMID 16675956
- DKK1 (dickkopf Wnt signaling pathway inhibitor 1): GEREDB; PMID 20027618
- EFNB2 (ephrin B2): ExTRI; PMID 23342162
- EGF (epidermal growth factor): ExTRI; PMID 15659382
- ETV1 (ETS variant transcription factor 1): NTNU curated; PMID 18307776
- EYA1 (EYA transcriptional coactivator and phosphatase 1): ExTRI; PMID 10603348
- FAT4 (FAT atypical cadherin 4): ExTRI; PMID 23342162
- FFAR1 (free fatty acid receptor 1): ExTRI; PMID 22778220
- FGF8 (fibroblast growth factor 8): ExTRI, GEREDB; PMID 11124114, 15855760, 17381541
- FOXE3 (forkhead box E3): GEREDB; PMID 10890982
- FOXG1 (forkhead box G1): ExTRI; PMID 21418559
- FUT9 (fucosyltransferase 9): GEREDB; PMID 11675393
- G6PC2 (glucose-6-phosphatase catalytic subunit 2): ExTRI, Pavlidis2021; PMID 15180990, 18753309
- GCK (glucokinase): ExTRI, Pavlidis2021; PMID 12426319, 15047618, 22778220
- GH1 (growth hormone 1): GEREDB; PMID 15161860
- HAS2 (hyaluronan synthase 2): ExTRI, NTNU curated; PMID 23342162
- HES5 (hes family bHLH transcription factor 5): ExTRI; PMID 11866432
- HIPK2 (homeodomain interacting protein kinase 2): ExTRI; PMID 17374606
- HTT (huntingtin): ExTRI; PMID 9159393
- IAPP (islet amyloid polypeptide): ExTRI; PMID 9230347
- IGBP1 (immunoglobulin binding protein 1): ExTRI; PMID 15161828
- INS-IGF2 (INS-IGF2 readthrough): ExTRI; PMID 22403172
- INSR (insulin receptor): ExTRI; PMID 22778220
- IPO13 (importin 13): ExTRI; PMID 15143176
- ITGA5 (integrin subunit alpha 5): TRRUST; PMID 10954416
- ITGB1 (integrin subunit beta 1): TRRUST; PMID 10954416
- KLK3 (kallikrein related peptidase 3): ExTRI; PMID 19790232
- KRAS (KRas proto-oncogene, GTPase): ExTRI; PMID 11773437
- L1CAM (L1 cell adhesion molecule): ExTRI; PMID 10051657, 7917011
- LHX2 (LIM homeobox 2): GEREDB; PMID 19146846
- MAB21L1 (mab-21 like 1): GEREDB; PMID 12642482
- MAPK1 (mitogen-activated protein kinase 1): ExTRI; PMID 17374606
- MMP2 (matrix metallopeptidase 2): DoRothEA-A, ExTRI, TRRUST; PMID 17047041
- MPZ (myelin protein zero): ExTRI; PMID 15096508, 15659382, 17122106, 9847251
- NAV1 (neuron navigator 1): ExTRI, NTNU curated; PMID 23342162
- NCAM1 (neural cell adhesion molecule 1): ExTRI; PMID 12534968, 20556827
- NES (nestin): ExTRI; PMID 22525134
- NEUROD1 (neuronal differentiation 1): GEREDB; PMID 19223471
- NKX2-1 (NK2 homeobox 1): GEREDB; PMID 11050125
- NOTCH1 (notch receptor 1): ExTRI; PMID 22525134
- NOTCH2 (notch receptor 2): ExTRI; PMID 11866432
- NOTCH3 (notch receptor 3): ExTRI; PMID 11866432
- NPPA (natriuretic peptide A): ExTRI; PMID 15110720
- OLFM3 (olfactomedin 3): ExTRI, GEREDB, Pavlidis2021, TFactS; PMID 16115881, 19132093
- OTX2 (orthodenticle homeobox 2): ExTRI; PMID 15110720
- PALM (paralemmin): GEREDB; PMID 15969763
- PAX3 (paired box 3): ExTRI; PMID 22111909
- PCSK1N (proprotein convertase subtilisin/kexin type 1 inhibitor): ExTRI; PMID 23056534
- PCSK2 (proprotein convertase subtilisin/kexin type 2): ExTRI, GEREDB; PMID 19223471, 24047795
- PDX1 (pancreatic and duodenal homeobox 1): ExTRI, Pavlidis2021; PMID 12052878, 15180990
- PI3 (peptidase inhibitor 3): ExTRI; PMID 15590659
- PKD1 (polycystin 1, transient receptor potential channel interacting): ExTRI; PMID 22403172
- PKD2 (polycystin 2, transient receptor potential cation channel): ExTRI; PMID 19223471, 20592023, 24047795
- PLCB1 (phospholipase C beta 1): ExTRI; PMID 21494683
- PLCB4 (phospholipase C beta 4): ExTRI; PMID 21494683
- PPY (pancreatic polypeptide): ExTRI; PMID 9224716
- PYCARD (PYD and CARD domain containing): ExTRI; PMID 20053773
- RAX (retina and anterior neural fold homeobox): ExTRI; PMID 11069920
- RB1 (RB transcriptional corepressor 1): ExTRI; PMID 15558475, 23622063
- REG3A (regenerating family member 3 alpha): ExTRI; PMID 18192873
- RELN (reelin): ExTRI; PMID 17666047
- SAR1B (secretion associated Ras related GTPase 1B): ExTRI; PMID 22525134
- SCG5 (secretogranin V): ExTRI; PMID 19223471
- SFRP1 (secreted frizzled related protein 1): GEREDB; PMID 20027618
- SFRP2 (secreted frizzled related protein 2): GEREDB; PMID 20027618
- SHH (sonic hedgehog signaling molecule): ExTRI; PMID 24065827
- SLC2A2 (solute carrier family 2 member 2): ExTRI; PMID 22403172
- SLIT1 (slit guidance ligand 1): GEREDB; PMID 19258013
- SNCA (synuclein alpha): ExTRI; PMID 23342162
- SPHK1 (sphingosine kinase 1): ExTRI; PMID 22384097
- SST (somatostatin): ExTRI; PMID 10319322, 19223471, 9224716
- STAR (steroidogenic acute regulatory protein): ExTRI; PMID 21971485
- SULF1 (sulfatase 1): GEREDB; PMID 19258013
- TCF20 (transcription factor 20): ExTRI; PMID 21935435
- TCF4 (transcription factor 4): GEREDB; PMID 9784592
- TG (thyroglobulin): ExTRI; PMID 11773437
- TLE6 (TLE family member 6, subcortical maternal complex member): ExTRI; PMID 23990468
- TNC (tenascin C): GEREDB; PMID 17264084
- TNFSF11 (TNF superfamily member 11): ExTRI; PMID 23990468
- TYR (tyrosinase): ExTRI; PMID 17116288
- UNC5C (unc-5 netrin receptor C): ExTRI; PMID 10409504
